Regulon: LexA regulon
Species: Escherichia coli K-12 MG1655
Database: RegulonDB 14.5
Description: LexA represses the transcription of several genes involved in the cellular response to DNA damage or inhibition of DNA replication as well as its own synthesis. This regulation is known as the SOS response. When DNA is damaged, the RecA coprotease binds to the single-stranded DNA in the damaged region to form a filament. This filament interacts with the LexA dimer to activate its self-cleavage activity by an allosteric mechanism, causing the dissociation of LexA from its DNA targets and the induction of the SOS regulon for the repair of broken DNA RecF appears to facilitate RecA filament formation on the leading-strand single-stranded DNA gaps generated by replisome lesion skipping. Phenylboronic compounds are able to inhibit the self-cleavage of the transcriptional repressor LexA, presumably through the formation of an acyl-enzyme intermediate. The conformational flexibility of unbound LexA is the key element in establishing a coordinated SOS response A structurally dynamic peptide loop encoding residues 75-84 of LexA appears to be necessary for the recognition of RecA . In addition to the degradation of LexA in response to DNA damage, spontaneous self-cleavage activity of LexA has been observed under normal growth, triggering SOS response pulses .
Encoded by: lexA
Also called: Tsl; Spr; UmuA; ExrA; LexA
Active forms: DNA-binding transcriptional repressor LexA
Regulator type: transcription factor
Targets: 63 genes (0 activated, 63 repressed, 0 both)
Site symmetry: inverted-repeat
Sequences: binding site in capitals, flanks in lower case

Regulated transcription units and genes:
- dinJ-yafQ (promoter dinJp, sigma70): dinJ, antitoxin/DNA-binding transcriptional repressor DinJ; yafQ, ribosome-dependent mRNA interferase toxin YafQ
    repressor, site ctacaattcaAGCTGAATAAATATACAGCAcaggagatac at 89.5 from the transcription start; weak evidence (automated inference based on similarity to consensus sequences; gene expression analysis). PMID 24898247, 8057377
- dinB-yafNOP (promoter dinBp, sigma70): dinB, DNA polymerase IV; yafN, antitoxin YafN; yafO, ribosome-dependent mRNA interferase toxin YafO; yafP, putative N-acetyltransferase YafP
    repressor, site accctgaaatCACTGTATACTTTACCAGTGttgagaggtg at -6.5 from the transcription start; weak evidence (inferred computationally without human oversight; a person inferred or reviewed a computer inference of sequence function based on similarity to a consensus sequence.; automated inference based on similarity to consensus sequences; high-throughput dna affinity purification (dap) sequencing). PMID 18524933, 7596361, 34824476, 10760155, 16264194, 20718955
- yafNOP (promoter yafNp, sigma70): yafN, antitoxin YafN; yafO, ribosome-dependent mRNA interferase toxin YafO; yafP, putative N-acetyltransferase YafP
    repressor, site ttatgatgtaTACTATTATGTATATTCTGGtgtgcattat at -1.5 from the transcription start; weak evidence (a person inferred or reviewed a computer inference of sequence function based on similarity to a consensus sequence.). PMID 19943910
- dinQ (promoter dinQp, sigma70): dinQ, membrane toxin DinQ
    repressor, site tgcaaggacgTGCTGGTTTTATAACCTGCAtgtactgtat at -29.5 from the transcription start; weak evidence (a person inferred or reviewed a computer inference of sequence function based on similarity to a consensus sequence.). PMID 23408903
    repressor, site aacctgcatgTACTGTATGATTATCCAGTTagctctgagg at -7.5 from the transcription start; weak evidence (automated inference based on similarity to consensus sequences; a person inferred or reviewed a computer inference of sequence function based on similarity to a consensus sequence.; gene expression analysis). PMID 10760155, 23408903
- ptrA-recBD (promoter ptrAp, sigma70): ptrA, protease 3; recB, exodeoxyribonuclease V subunit RecB; recD, exodeoxyribonuclease V subunit RecD
    repressor, site ccagtcacggACTGATGGTTATATAAACATaggctgactc at 20.5 from the transcription start; confirmed evidence (binding of purified proteins; site mutation). PMID 16264194
- recQ (promoter recQp, sigma70): recQ, ATP-dependent DNA helicase RecQ
    repressor, site aaaatagcgcCTGTTTTTATTTCAGgcaatcgggg at 6.0 from the transcription start; weak evidence (a person inferred or reviewed a computer inference of sequence function based on similarity to a consensus sequence.; gene expression analysis). PMID 3027506
- uvrB (promoter uvrBp1, sigma70): uvrB, UvrABC excision nuclease subunit B
    repressor, site tggtgatgaaCTGTTTTTTTATCCAGtataatttgt at -51.5 from the transcription start; confirmed evidence (inferred by computational analysis; binding of purified proteins; site mutation; a person inferred or reviewed a computer inference of sequence function based on similarity to a consensus sequence.; gene expression analysis). PMID 29967594, 2996759, 6280873
- uvrB (promoter uvrBp3, sigma70): uvrB, UvrABC excision nuclease subunit B
    repressor, site tccactattcCTGTGGATAACCATGTgtattagagt at -24.5 from the transcription start; confirmed evidence (inferred by computational analysis; binding of purified proteins; site mutation; gene expression analysis). PMID 29967594
- uvrB (promoter uvrBp2, sigma70): uvrB, UvrABC excision nuclease subunit B
    repressor, site tattttttaaCTGGTTAGATAAATGCaatggcagtc at -220.5 from the transcription start; strong evidence (inferred by computational analysis; binding of purified proteins; gene expression analysis). PMID 29967594
    repressor, site tgccataaaaCTGTCATCACTCATCTtgacaaatgt at -167.5 from the transcription start; strong evidence (inferred by computational analysis; binding of purified proteins; gene expression analysis). PMID 29967594
    repressor, site tggtgatgaaCTGTTTTTTTATCCAGtataatttgt at -20.5 from the transcription start; confirmed evidence (inferred by computational analysis; binding of purified proteins; site mutation; a person inferred or reviewed a computer inference of sequence function based on similarity to a consensus sequence.; gene expression analysis). PMID 2996759, 29967594, 6280873
- dinB-yafNOP (promoter dinBp2, sigma38): dinB, DNA polymerase IV; yafN, antitoxin YafN; yafO, ribosome-dependent mRNA interferase toxin YafO; yafP, putative N-acetyltransferase YafP
    repressor, site accctgaaatCACTGTATACTTTACCAGTGttgagaggtg at -6.5 from the transcription start; weak evidence (inferred computationally without human oversight; a person inferred or reviewed a computer inference of sequence function based on similarity to a consensus sequence.; automated inference based on similarity to consensus sequences; high-throughput dna affinity purification (dap) sequencing). PMID 18524933, 7596361, 34824476, 10760155, 16264194, 20718955
- yoaA: yoaA, ATP-dependent DNA helicase YoaA
    repressor, site ctgacataatCCCTGTTCAAATCAACAGGGggtagtgtga at -16.5 from the first gene; strong evidence (a person inferred or reviewed a computer inference of sequence function based on similarity to a consensus sequence.; site mutation; gene expression analysis). PMID 34181484
- lexA-dinF (promoter lexAp, sigma70): lexA, DNA-binding transcriptional repressor LexA; dinF, DNA damage-inducible protein F
    repressor, site aatcgcctttTGCTGTATATACTCACAGCAtaactgtata at -9.0 from the transcription start; confirmed evidence (binding of purified proteins; site mutation; a person inferred or reviewed a computer inference of sequence function based on similarity to a consensus sequence.; gene expression analysis; high-throughput dna affinity purification (dap) sequencing). PMID 32817380, 34824476, 7027255, 7027256
    repressor, site ctcacagcatAACTGTATATACACCCAGGGggcggaatga at 13.0 from the transcription start; confirmed evidence (binding of purified proteins; site mutation; a person inferred or reviewed a computer inference of sequence function based on similarity to a consensus sequence.; gene expression analysis; high-throughput dna affinity purification (dap) sequencing). PMID 32817380, 34824476, 7027255, 7027256
- phr (promoter phrp): phr, deoxyribodipyrimidine photolyase
    repressor, site gccagcagctGGCTGCGCTTATCGACAGTTatcgccgtgg at -66.5 from the transcription start; weak evidence (a person inferred or reviewed a computer inference of sequence function based on similarity to a consensus sequence.). PMID 2509902, 8057377
    repressor, site ttatcctgacGCCTGGCTTTCAGGGCAGCGttatttcgaa at 25.5 from the transcription start; weak evidence (a person inferred or reviewed a computer inference of sequence function based on similarity to a consensus sequence.; gene expression analysis). PMID 7651327
- rpsU-dnaG-rpoD (promoter rpsUp3, sigma70): rpsU, 30S ribosomal subunit protein S21; dnaG, DNA primase; rpoD, RNA polymerase sigma factor RpoD
    repressor, site attttgaaatAAGCTGGCGTTGATGCCAGCggcaaaccga at 4.5 from the transcription start; strong evidence (binding of cellular extracts; site mutation). PMID 6206376, 6222240
- recAX (promoter recAp, sigma70): recA, DNA recombination/repair protein RecA; recX, RecA inhibitor RecX
    repressor, site aaacacttgaTACTGTATGAGCATACAGTAtaattgcttc at -20.0 from the transcription start; strong evidence (binding of purified proteins; high-throughput dna affinity purification (dap) sequencing). PMID 7027255, 34824476, 7027256
- ssb (promoter ssbp3, sigma70): ssb, ssDNA-binding protein
    repressor, site acacaaattgACCTGAATGAATATACAGTAttggaatgca at -46.5 from the transcription start; weak evidence (a person inferred or reviewed a computer inference of sequence function based on similarity to a consensus sequence.; binding of cellular extracts; quantitative reverse transcription polymerase chain reaction evidence). PMID 36142827, 2991853, 6283374
- sulA (promoter sulAp, sigma70): sulA, cell division inhibitor SulA
    repressor, site tcactggatgTACTGTACATCCATACAGTAactcacaggg at -5.0 from the transcription start; weak evidence (binding of cellular extracts; quantitative reverse transcription polymerase chain reaction evidence; high-throughput dna affinity purification (dap) sequencing). PMID 36142827, 34824476, 6317868
- uvrA (promoter uvrAp, sigma70): uvrA, UvrABC excision nuclease subunit A
    repressor, site tgcattccaaTACTGTATATTCATTCAGGTcaatttgtgt at -28.5 from the transcription start; weak evidence (a person inferred or reviewed a computer inference of sequence function based on similarity to a consensus sequence.; binding of cellular extracts; quantitative reverse transcription polymerase chain reaction evidence). PMID 36142827, 2991853, 6283374
- uvrD (promoter uvrDp1, sigma70): uvrD, DNA helicase II
    repressor, site taatcagcaaATCTGTATATATACCCAGCTttttggcgga at 11.0 from the transcription start; weak evidence (a person inferred or reviewed a computer inference of sequence function based on similarity to a consensus sequence.). PMID 6324092
- umuDC (promoter umuDp, sigma70): umuD, DNA polymerase V protein UmuD; umuC, DNA polymerase V catalytic protein
    repressor, site aagaacagacTACTGTATATAAAAACAGTAtaacttcagg at -0.5 from the transcription start; strong evidence (binding of purified proteins; high-throughput dna affinity purification (dap) sequencing). PMID 2989817, 8057377, 34824476
    repressor, site atcagtattgATCTGCTGGCAAGAACAGACtactgtatat at -20.5 from the transcription start; weak evidence (a person inferred or reviewed a computer inference of sequence function based on similarity to a consensus sequence.; high-throughput dna affinity purification (dap) sequencing). PMID 2989817, 8057377, 34824476, 8729576
- ydjM (promoter ydjMp, sigma70): ydjM, inner membrane protein YdjM
    repressor, site aaaaatcctaTACTGTACGTATCGACAGTTtagtgagttt at 17.5 from the transcription start; strong evidence (automated inference based on similarity to consensus sequences; binding of purified proteins; gene expression analysis; high-throughput dna affinity purification (dap) sequencing). PMID 10760155, 34824476
    repressor, site cacttccgtgCACTGTATAAAAATCCTATActgtacgtat at -1.5 from the transcription start; strong evidence (automated inference based on similarity to consensus sequences; binding of purified proteins; gene expression analysis; high-throughput dna affinity purification (dap) sequencing). PMID 10760155, 34824476
- insK (promoter insKp, sigma24): insK, IS150 conserved protein InsB
    repressor; weak evidence (automated inference based on similarity to consensus sequences; gene expression analysis). PMID 10760155
- polB (promoter polBp, sigma70): polB, DNA polymerase II
    repressor, site gggcagtaatGACTGTATAAAACCACAGCCaatcaaacga at -40.5 from the transcription start; strong evidence (automated inference based on similarity to consensus sequences; binding of purified proteins; gene expression analysis). PMID 1577702, 8057377
- ruvAB (promoter ruvAp1): ruvA, Holliday junction branch migration complex subunit RuvA; ruvB, Holliday junction branch migration complex subunit RuvB
    repressor, site aataaattatACTGTGCCATTTTTCAGTTCatcgagacac at -63.5 from the transcription start; weak evidence (a person inferred or reviewed a computer inference of sequence function based on similarity to a consensus sequence.). PMID 3279394, 8057377
    repressor, site tcttcatcctTCGCTGGATATCTATCCAGCatttttttat at -12.5 from the transcription start; strong evidence (a person inferred or reviewed a computer inference of sequence function based on similarity to a consensus sequence.; binding of purified proteins). PMID 2842314, 10760155, 3279394, 8057377
- ruvAB (promoter ruvAp2): ruvA, Holliday junction branch migration complex subunit RuvA; ruvB, Holliday junction branch migration complex subunit RuvB
    repressor, site gaataaattaTACTGTGCCATTTTTCAGTTcatcgagaca at -72.5 from the transcription start; weak evidence (a person inferred or reviewed a computer inference of sequence function based on similarity to a consensus sequence.). PMID 3279394, 8057377
    repressor, site cttcatccttCGCTGGATATCTATCCAGCAtttttttatc at -19.5 from the transcription start; strong evidence (a person inferred or reviewed a computer inference of sequence function based on similarity to a consensus sequence.; binding of purified proteins). PMID 2842314, 10760155, 3279394, 8057377
- uvrYC (promoter uvrYp2, sigma70): uvrY, DNA-binding transcriptional activator UvrY; uvrC, UvrABC excision nuclease subunit C
    repressor, site tcgtagggctTACTGTGAAACGATCCGGTAagccgttggt at -129.5 from the transcription start; weak evidence (automated inference based on similarity to consensus sequences; gene expression analysis). PMID 2556297
- uvrC (promoter uvrCp3, sigma70): uvrC, UvrABC excision nuclease subunit C
    repressor; weak evidence (gene expression analysis). PMID 2556297
- dinG-ybiB (promoter dinGp, sigma70): dinG, ATP-dependent DNA helicase DinG; ybiB, nonspecific DNA-binding protein YbiB
    repressor, site aatgccacaaTATTGGCTGTTTATACAGTAtttcaggttt at -27.5 from the transcription start; strong evidence (automated inference based on similarity to consensus sequences; binding of purified proteins; gene expression analysis). PMID 1577702, 1629168
- tisB (promoter tisBp): tisB, membrane-depolarizing toxin TisB
    repressor, site gtccaaatatTACTGTTTATTTATACAGTAaacttctata at -28.0 from the transcription start; weak evidence (inferred by computational analysis; gene expression analysis; high-throughput dna affinity purification (dap) sequencing). PMID 10760155, 34824476, 15620655
- recN (promoter recNp, sigma70): recN, DNA repair protein RecN
    repressor, site ccagcctcttTACTGTATATAAAACCAGTTtatactgtac at -22.5 from the transcription start; strong evidence (automated inference based on similarity to consensus sequences; binding of purified proteins; gene expression analysis; high-throughput dna affinity purification (dap) sequencing). PMID 29967594, 3037486, 34824476
    repressor, site aaccagtttaTACTGTACACAATAACAGTAatggtttttc at -0.5 from the transcription start; strong evidence (automated inference based on similarity to consensus sequences; binding of purified proteins; gene expression analysis; high-throughput dna affinity purification (dap) sequencing). PMID 29967594, 3037486, 34824476
- yehF (promoter yehFp, sigma70): yehF, PF05406 family protein YehF
    repressor, site catctgcattCAACTGGATAAAATTACAGGgatgcagaat at 11.5 from the transcription start; weak evidence (automated inference based on similarity to consensus sequences). PMID 10760155
- symE (promoter symEp, sigma70): symE, nucleoid-associated protein SymE
    repressor, site tccccatattTACTGATGATATATACAGGTatttagcgcg at -8.5 from the transcription start; strong evidence (automated inference based on similarity to consensus sequences; binding of purified proteins). PMID 10760155, 8057377
- ftsLIO-murEF-mraY-murD-ftsW-murGC-ddlB-ftsQAZ-lpxC (promoter ftsLp2): ftsL, cell division protein FtsL; ftsI, peptidoglycan DD-transpeptidase FtsI; ftsO, small regulatory RNA FtsO; murE, UDP-N-acetylmuramoyl-L-alanyl-D-glutamate—2,6-diaminopimelate ligase; murF, UDP-N-acetylmuramoyl-tripeptide—D-alanyl-D-alanine ligase; mraY, phospho-N-acetylmuramoyl-pentapeptide-transferase; murD, UDP-N-acetylmuramoyl-L-alanine—D-glutamate ligase; ftsW, peptidoglycan glycosyltransferase FtsW; murG, N-acetylglucosaminyl transferase; murC, UDP-N-acetylmuramate—L-alanine ligase; ddlB, D-alanine—D-alanine ligase B; ftsQ, cell division protein FtsQ; ftsA, cell division protein FtsA; ftsZ, cell division protein FtsZ; lpxC, UDP-3-O-acyl-N-acetylglucosamine deacetylase
    repressor, site cgtagttcagTTCTGCGTATTGCAGAGAGGacgaatgcat at 3.0 from the transcription start; weak evidence (a person inferred or reviewed a computer inference of sequence function based on similarity to a consensus sequence.). PMID 2676977, 9614967
- ftsK (promoter ftsKp1, sigma70): ftsK, cell division DNA translocase FtsK
    repressor, site ttgattacacTCCTGTTAATCCATACAGCAacagtactgg at -0.5 from the transcription start; strong evidence (automated inference based on similarity to consensus sequences; binding of purified proteins; gene expression analysis). PMID 11065367, 1577702, 8057377
- dinD (promoter dinDp): dinD, DNA damage-inducible protein D
    repressor, site agatactcacAACTGTATATAAATACAGTTacagatttac at 8.5 from the transcription start; weak evidence (a person inferred or reviewed a computer inference of sequence function based on similarity to a consensus sequence.; automated inference based on similarity to consensus sequences; gene expression analysis; high-throughput dna affinity purification (dap) sequencing). PMID 8002613, 34824476, 10760155, 16264194, 20718955, 8057377
- yebG (promoter yebGp, sigma70): yebG, DNA damage-inducible protein YebG
    repressor, site aaaagaaataTACTGTATAAAATCACAGTTattatgagag at -9.5 from the transcription start; weak evidence (a person inferred or reviewed a computer inference of sequence function based on similarity to a consensus sequence.; automated inference based on similarity to consensus sequences; inferred by a human based on computational evidence; gene expression analysis; high-throughput dna affinity purification (dap) sequencing). PMID 9368369, 34824476, 10760155, 16264194, 20718955
- dinI (promoter dinIp, sigma70): dinI, DNA damage-inducible protein I
    repressor, site aggttattttACCTGTATAAATAACCAGTAtattcaacag at -7.5 from the transcription start; confirmed evidence (a person inferred or reviewed a computer inference of sequence function based on similarity to a consensus sequence.; automated inference based on similarity to consensus sequences; binding of purified proteins; site mutation; inferred by a human based on computational evidence; gene expression analysis; high-throughput dna affinity purification (dap) sequencing). PMID 8057377, 8682790, 34824476, 10760155, 16264194, 20718955
- sbmC (promoter sbmCp2): sbmC, DNA gyrase inhibitor
    repressor, site tttgcaactaTACTGTATATAAAAACAGTAtcaatggagg at 17.5 from the transcription start; weak evidence (inferred by a human based on computational evidence; gene expression analysis; high-throughput dna affinity purification (dap) sequencing). PMID 8709849, 34824476
- hokE (promoter hokEp, sigma24): hokE, small toxic polypeptide HokE
    repressor, site aaacaggactCACTGTATAAATAAACAGCTattttgttga at -81.5 from the transcription start; weak evidence (automated inference based on similarity to consensus sequences). PMID 18524933
- cho (promoter chop, sigma70): cho, excinuclease Cho
    repressor, site ccgcctgttaCACTGGATAGATAACCAGCAttcggagtca at -0.5 from the transcription start; weak evidence (a person inferred or reviewed a computer inference of sequence function based on similarity to a consensus sequence.; automated inference based on similarity to consensus sequences). PMID 18524933, 20718955, 10760155, 16264194
- ybfE (promoter ybfEp, sigma32): ybfE, ribbon-helix-helix domain-containing protein YbfE
    repressor, site tgattaacgcAACTGATTAAAAACCCAGCGtccgcgtcgc at -85.5 from the transcription start; weak evidence (automated inference based on similarity to consensus sequences). PMID 18524933
